MNXR133809: D-amino-acid oxidase

Reaction: 2-oxoglutaramate (MNXM1091725) + NH4(+) (MNXM729302) + H2O2 (MNXM732620) = D-glutamine (MNXM1819) + O2 (MNXM735438) + H2O (WATER)
Mass and charge balanced.
Compounds:
- 2-oxoglutaramate (MNXM1091725; chebi:16769), C5H6NO4, charge -1, SMILES NC(=O)CCC(=O)C(=O)[O-]
- NH4(+) (MNXM729302; chebi:28938), H4N, charge 1, SMILES [H][N+]([H])([H])[H]
- H2O2 (MNXM732620; chebi:16240), H2O2, charge 0, SMILES [H]OO[H]
- D-glutamine (MNXM1819; chebi:58000), C5H10N2O3, charge 0, SMILES NC(=O)CC[C@@H]([NH3+])C(=O)[O-]
- O2 (MNXM735438; chebi:15379), O2, charge 0, SMILES O=O
- H2O (WATER; mnx:WATER), H2O, charge 0, SMILES [H]O[H]
EC numbers: 1.4.3.3 (D-amino-acid oxidase)

The same reaction in each source database:
- Rhea 78215: D-glutamine + O2 + H2O = 2-oxoglutaramate + H2O2 + NH4(+)
- SABIO-RK 9572: H2O + O2 + D-Glutamine = NH3 + H2O2 + 2-Oxoglutaramate
